Relations of Homo sapiens STK39 in PhosphoSitePlus, through Pathway Commons

STK39 controls phosphorylation of SLC12A1 [PMID 21321328, 21423148, 30248150]; SLC12A2 [PMID 12145304, 12145305, 16077079, 16669787, 20442269, 21423148 and 13 more]; SLC12A3 [PMID 18270262, 21164023, 21423148, 25542968, 28274929, 28430812 and 2 more]; SLC12A6 [PMID 19665974, 23186163, 23312004, 23836654, 24043619, 24393035 and 3 more]; SLC4A4 [PMID 20071362, 20363803, 22617229, 23431199, 23749302, 24275569 and 2 more]; SNAI1 [PMID 21952048, 30800215, 34335956].
STK39 has its phosphorylation controlled by PRKCQ [PMID 14988727]; WNK1 [PMID 16083423, 17190791, 18088087, 18270262, 19369195, 19651622 and 19 more]; WNK2 [PMID 16083423, 16964243, 17190791, 18088087, 18270262, 19369195 and 23 more].